Koschorreck2008_InsulinClearance (BioModels BIOMD0000000345)

Organism: Homo sapiens
Publication: PMID 18477391
Annotated as: GO:0038016, GO:1900076, GO:0005009

This model is from the article:
Mathematical modeling and analysis of insulin clearance in vivo.
Koschorreck M, Gilles ED. BMC Syst Biol. 2008 May 13;2:43. 18477391,
Abstract:
BACKGROUND:
Analyzing the dynamics of insulin concentration in the blood is necessary for a comprehensive understanding of the effects of insulin in vivo. Insulin removal from the blood has been addressed in many studies. The results are highly variable with respect to insulin clearance and the relative contributions of hepatic and renal insulin degradation. RESULTS:
We present a dynamic mathematical model of insulin concentration in the blood and of insulin receptor activation in hepatocytes. The model describes renal and hepatic insulin degradation, pancreatic insulin secretion and nonspecific insulin binding in the liver. Hepatic insulin receptor activation by insulin binding, receptor internalization and autophosphorylation is explicitly included in the model. We present a detailed mathematical analysis of insulin degradation and insulin clearance. Stationary model analysis shows that degradation rates, relative contributions of the different tissues to total insulin degradation and insulin clearance highly depend on the insulin concentration. CONCLUSION:
This study provides a detailed dynamic model of insulin concentration in the blood and of insulin receptor activation in hepatocytes. Experimental data sets from literature are used for the model validation. We show that essential dynamic and stationary characteristics of insulin degradation are nonlinear and depend on the actual insulin concentration.

Compartments: compartment1 (size 1)

Species
- R: initial 35.3837; fixed; UniProt P06213 INSR; GO:0005899
- ins: initial 100; fixed; UniProt P01308 INS; GO:0016088
- IR: initial 0; fixed; Reactome REACT_3518.1
- I2R: initial 0; fixed; Reactome REACT_3518.1
- Rp: initial 0; fixed; Reactome REACT_4536.1
- IRp: initial 0; fixed; Reactome REACT_3057.1
- I2Rp: initial 0; fixed; Reactome REACT_3057.1
- Ren: initial 4.6163; fixed; Reactome REACT_3854.1
- IRen: initial 0; fixed; Reactome REACT_599.1
- I2Ren: initial 0; fixed
- RPen: initial 0; fixed; Reactome REACT_3809.1
- IRPen: initial 0; fixed; Reactome REACT_4836.1
- I2RPen: initial -4.44089e-15; fixed; Reactome REACT_4836.1

Rules and equations
- mkidney = 2 * 0.85 * bw / 230
- mliver = 0.05 * bw
- vp = 0.03375 * 10^(-3) * bw
- vhep = mliver / rholiver * 0.78
- vd = 0.272 * 10^(-3) * vhep * rholiver
- I2RPen = Rtotal - R - IR - I2R - Rp - IRp - I2Rp - Ren - IRen - I2Ren - RPen - IRPen
- Kkidney = 0.0225 * 10^(-3) * mkidney
- r1 = kins * R * ins - kins1d * IR
- r2 = kins * Rp * ins - kins1d * IRp
- r3 = kins * IR * ins - kins2d * I2R
- r4 = kins * IRp * ins - kins2d * I2Rp
- r5 = kyd * Rp
- r6 = kyp * IR - kyd * IRp
- r7 = kyp * I2R - kyd * I2Rp
- i1 = kins1den * IRen
- i2 = kins1den * IRPen
- i3 = kins2den * I2Ren
- i4 = kins2den * I2RPen
- i5 = kyden * RPen
- i6 = kyp * IRen - kyden * IRPen
- i7 = kyp * I2Ren - kyden * I2RPen
- f1 = intk2 * R - reck1 * Ren
- f2 = intk2 * IR
- f3 = intk2 * I2R
- f4 = intk1 * Rp - reck1 * RPen
- f5 = intk1 * IRp
- f6 = intk1 * I2Rp
- parameter_1 = (-(-r1 - r2 - r3 - r4)) * vhep / vp
- parameter_2 = Kkidney * ins / vp
- parameter_3 = parameter_2 + parameter_1
- parameter_4 = parameter_1 / (parameter_1 + parameter_2) * 100
- parameter_5 = parameter_2 / (parameter_2 + parameter_1) * 100
- parameter_6 = parameter_1 * vp * 6000 / ins
- parameter_7 = parameter_2 * vp * 6000 / ins
- parameter_8 = parameter_7 + parameter_6
- parameter_9 = (Rtotal - R - Rp - Ren - RPen) / Rtotal
- parameter_11 = (IR + I2R + IRp + I2Rp) / Rtotal
- parameter_10 = (I2R + I2Ren + I2Rp + I2RPen) / Rtotal
- parameter_12 = (I2R + I2Rp) / Rtotal
- parameter_13 = parameter_9 - parameter_11
- parameter_14 = parameter_10 - parameter_12
- d(R)/dt = -r1 + r5 - f1
- d(IR)/dt = r1 - r3 - r6 - f2
- d(I2R)/dt = r3 - r7 - f3
- d(Rp)/dt = -r2 - r5 - f4
- d(IRp)/dt = r2 - r4 + r6 - f5
- d(I2Rp)/dt = r4 + r7 - f6
- d(Ren)/dt = i1 + i5 + f1
- d(IRen)/dt = -i1 + i3 - i6 + f2
- d(I2Ren)/dt = -i3 - i7 + f3
- d(RPen)/dt = i2 - i5 + f4
- d(IRPen)/dt = -i2 + i4 + i6 + f5

Parameters
kins = 0.001; kins1d = 0.0004; kins2d = 0.04; kins1den = 0.001925; kins2den = 0.00385; kyd = 0.00385; kyden = 0.00722; kyp = 0.0231; intk1 = 0.00055; intk2 = 0.0002; reck1 = 0.001533; Rtotal = 40
k1ub = 0.35; k2ub = 0.2; pansec = 0.0016976; Kpan = 0.5; rholiver = 1051; bw = 200